Hippo signaling pathway
Hippo Signaling Pathway in Colorectal Cancer: Modulation by Various Signals and Therapeutic Potential. Somayeh Mohammadpour, et al. Anal Cell Pathol (Amst). 2024;2024(NA). PMC11489006, F1

The Hippo signaling pathway. The core mechanism of the Hippo signaling pathway involves the intricate orchestration of phosphorylation driven by several upstream signals. Upon pathway activation, MST1/2 kinases and SAV1 collaborate to form a complex that executes phosphorylation and activates LATS1/2. Subsequently, the downstream actors of this pathway, namely YAP/TAZ proteins, undergo phosphorylation by LATS1/2 kinases. This triggers the recruitment of 14-3-3 proteins, facilitating their sequestration in the cytoplasm or triggering their degradation. When the Hippo signaling pathway deactivates, YAP/TAZ undergo dephosphorylation, facilitating their movement into the nucleus, where they form a partnership with the TEADs transcription factors. Together, this assemblage regulates the genes essential for endothelial cell proliferation, migration, and survival. The constituents include MST1/2 (mammalian Ste20-like kinase), SAV1 (scaffold protein salvador), LATS1/2 (large tumor suppressor kinase), TAZ (transcriptional coactivator with PDZ-binding motif), YAP (yes-associated protein), and TEAD (TEA domain family member)

Possible Homo sapiens genes, matched automatically to the figure's text: MST1, LATS2, LATS1
